# ITGAL
Organism: Homo sapiens
Identifier: P20701
Protein name: Integrin alpha-L

Regulation collected from pathway and interaction resources:
- ICAM1 (Intercellular adhesion molecule 1) activates ITGAL [BioGRID, CellChatDB, CellPhoneDB, CellTalkDB, DIP, EMBRACE, Fantom5, HINT, HPMR, IntAct, KEGG, Lit-BM-17, Ramilowski2015, SPIKE, STRING, Wang, connectomeDB2020, iTALK; PMID 11786177, 12526797, 23602662, 16595626, 11279101, 12208882, 22956999, 29997244, 14507735, 16354667, 16189514]
- ICAM5 (Intercellular adhesion molecule 5) activates ITGAL [CellTalkDB, EMBRACE, Fantom5, HINT, HPMR, HPRD, Ramilowski2015, STRING, Wang, connectomeDB2020, iTALK; PMID 10741396, 8995416, 18691975, 9]
- ICAM3 (Intercellular adhesion molecule 3) acts on ITGAL [CellTalkDB, Fantom5, HINT, HPMR, HPRD, Ramilowski2015, SPIKE, STRING, Wang, connectomeDB2020, iTALK; PMID 15728350, 11353828, 17145710]
- ICAM4 (Intercellular adhesion molecule 4) activates ITGAL [CellTalkDB, Fantom5, HPMR, Ramilowski2015, STRING, Wang, connectomeDB2020, iTALK; PMID 10846180, 15355350]
- CSK (Tyrosine-protein kinase CSK) activates ITGAL [Adhesome; PMID 10592173]
- ICAM2 (Intercellular adhesion molecule 2) activates ITGAL [CellTalkDB, EMBRACE, Fantom5, HPMR, Ramilowski2015, Wang, connectomeDB2020, iTALK; PMID 15023143]
- JAK2 (Tyrosine-protein kinase JAK2) activates ITGAL [SIGNOR; PMID 25624455]
- LYZ (Lysozyme C) acts on ITGAL [CellTalkDB, Fantom5, STRING, iTALK; PMID 32196115]
- SRC (Proto-oncogene tyrosine-protein kinase Src) inhibits (majority of sources) or activates ITGAL [KEGG, SIGNOR; PMID 25624455]
- Signalling regulators without a cited paper, each inhibits ITGAL: CBL [Wang]
- Signalling regulators without a cited paper, each activates ITGAL: CD81, CSF2, CTSK, IL15, RAP1A, RAP1B [Wang]; NCOA1, PRKD3, RASSF3, RGS14 [KEGG]; RASSF5 [KEGG, Wang]
- RFX1 (MHC class II regulatory factor RFX1) represses transcription of ITGAL [ExTRI, NTNU.Curated, TRRUST, DoRothEA confidence D; PMID 20223637, 21192791]
- RUNX3 (Runt-related transcription factor 3) induces transcription of ITGAL [ExTRI, NTNU.Curated; PMID 12855590, 16164020]
- Transcription factors without a cited paper, each regulates transcription of ITGAL: CEBPA, E2F1 [PAZAR, RegNetwork, TRED, DoRothEA confidence A]
- Small molecules without a cited paper, each acts on ITGAL: 2478, 3385, 36462, 5284616 [CancerDrugsDB]
- Binding partners, no direction known: F11R [HPRD, Wang; PMID 11812992]; ITGAL [HINT, HPRD; PMID 10493852, 14992576, 15304496, 15686945, 18778938, 18783948, 19258452, 19332643, 7479767, 8805579]; ITGB2 [Adhesome, HINT, InnateDB, Wang; PMID 17785425, 9442085, 26936951]; PTPRC [HPRD, Lit-BM-17; PMID 15946252]; RANBP9 [HPRD, SPIKE; PMID 14722085]; SHARPIN [HINT, Lit-BM-17; PMID 24210817, 26600301]

Intercellular roles and location: adhesion, cell adhesion, cell surface, extracellular, intracellular, matrix adhesion, plasma membrane, plasma membrane transmembrane, receptor, transmembrane, transmembrane predicted